Relations of Homo sapiens 3-(methylthio)propionate in Recon X, through Pathway Commons
The pairs below are inferred automatically from reactions and complexes. Any citations are for those, not for the pair itself.

3-(methylthio)propionate is produced from acrylate [PMID 479166]; methanethiol [PMID 479166].
3-(methylthio)propionate is used to produce acrylate [PMID 479166]; methanethiol [PMID 479166].